Organisms with evidence: Bacillus subtilis, Escherichia coli IHE3034
Source: MetaCyc
The source copy stores no step order; order and directions below are inferred from shared metabolites.

Reactions in order:
1. reaction without a stored equation
2. reaction without a stored equation
3. reaction without a stored equation
4. glycine + ATP => (glycyl)adenylate + diphosphate
   enzyme: holo-[DhbF non-ribosomal peptide synthase] [Bacillus subtilis], encoded by dhbF
   enzyme: holo-[DhbF non-ribosomal peptide synthase] [Escherichia coli IHE3034], encoded by clbJ (Q0P7K0)
5. reaction without a stored equation
6. reaction without a stored equation
7. reaction without a stored equation
8. reaction without a stored equation
9. reaction without a stored equation
10. reaction without a stored equation
11. reaction without a stored equation
12. reaction without a stored equation
13. reaction without a stored equation
14. reaction without a stored equation
15. reaction without a stored equation
16. reaction without a stored equation
17. reaction without a stored equation
18. reaction without a stored equation
19. reaction without a stored equation
20. reaction without a stored equation
21. reaction without a stored equation
22. reaction without a stored equation
23. reaction without a stored equation
24. reaction without a stored equation
25. reaction without a stored equation
26. reaction without a stored equation
27. reaction without a stored equation
28. reaction without a stored equation
29. reaction without a stored equation
30. reaction without a stored equation (EC 2.3.1.39)

Genes (2): dhbF, clbJ

Pathway name: corallopyronin A biosynthesis

Identifier: PWY-8438
Pathway class: Antibiotic Biosynthesis
Expected taxonomic range: Myxococcaceae
